Caption: Study design and MR framework. Overview of the two‐sample MR and multivariable MR framework used to explore the causal pathway from immune cells to delirium via circulating inflammatory proteins. (a) Instrumental variable assumptions for MR, (b) Schematic of immune cells → inflammatory proteins → delirium mediation pathway, and (c) Multistage MR model workflow.Abbreviations: MR, Mendelian randomization; IV, instrumental variable; GWAS, genome‐wide association study; SNP, single‐nucleotide polymorphism
Paper: The Mediation of Circulating Inflammatory Proteins in the Causal Pathway From Immune Cells to Delirium. Tongshuai Liu, et al. Brain Behav. 2025 Sep;15(9). PMC12402607, F1
Pathway figure: Study design and MR framework
